Reactions and enzymes of one metabolic pathway
1. (2E,5Z)-tetradecenoyl-CoA = (3E,5Z)-tetradeca-3,5-dienoyl-CoA
   enzyme: DELTA3-DELTA2-enoyl-CoA isomerase (EC 5.3.3.8) [Homo sapiens ECHS1, EHHADH, ECI1, ECI2; Mus musculus Echs1, Ehhadh, Eci1, Eci2, Eci3; Saccharomyces cerevisiae S288C ECI1; Escherichia coli K-12 fadB; Arabidopsis thaliana AIM1, ECI1, ECI2, ECI3, MFP2]
   note: natural substrates
   ids: MetaCyc RXN0-5391; SABIO-RK 9711
2. (3E,5Z)-tetradeca-3,5-dienoyl-CoA + H2O = H+ + (3E,5Z)-tetradeca-3,5-dienoate + coenzyme A
   enzyme:  (EC 3.1.2)
   note: natural substrates
   ids: MetaCyc RXN0-5390
Gene names in square brackets are Swiss-Prot proteins with that EC number.

Pathway: oleate beta-oxidation (thioesterase-dependent, yeast) (MetaCyc pathway; reactions matched in BKMS-react)